Curated lipid reactions of one Bacillus subtilis subsp. subtilis str. 168 enzyme (SwissLipids):

- H+ + NADPH + (2E)-butenoyl-[ACP] => NADP+ + butanoyl-[ACP] [RHEA:41813]

Together, these records describe fabL (Enoyl-[acyl-carrier-protein] reductase [NADPH] FabL, P71079), Bacillus subtilis subsp. subtilis str. 168.